Organism: Rattus norvegicus
Source: PhosphoSitePlus regulatory sites

Modified sites with a known effect (2):
- T388 phosphorylation: ATVEKQStDSGAYSI | function: activity, induced; molecular association, regulation; intracellular localization | protein binding: caveolin-1 (induced) | note: induced receptor membrane insertion, enhanced P2X3 receptor response at cell membrane | PMID 24755854
- Y393 phosphorylation: QSTDSGAySIGH___ | function: activity, inhibited | PMID 19509283

Protein: P2rx3 (purinergic receptor P2X 3)
Protein type: Channel, ligand-gated; Membrane protein, integral; Membrane protein, multi-pass
UniProt: P49654
